Functions of TDEVs in tumor progression
Extracellular vesicles in cancers: mechanisms, biomarkers, and therapeutic strategies. Yuxi Ma, et al. MedComm (2020). 2024 Dec;5(12). PMC11604295, F2

Functions of TDEVs in tumor progression. The figure highlights the current understanding of the roles of EVs during different stages of cancer including angiogenesis, oncogenic signaling, TME remodeling, and metabolic reprogramming. EVs carrying diverse factors in the TME enhance critical signaling pathways in tumor cells related to angiogenesis. Cargos (such as EGFR and KRAS) derived from TME (mainly from CAFs, immune cells, MSCs, and tumor cells) to other tumor cells, thereby stimulating the oncogenic signaling pathway in recipient cells. Cancer cells exhibit a significant dependence on glucose as their predominant energy substrate, with the regulation of glycolysis being governed by rate‐limiting enzymes, including PKM2, PFKP, and HK2. EVs regulate glycolysis through these key enzymes and other essential molecules targeted by EVs. The deregulation of amino acid, lipid metabolism, and increased OXPHOS via EVs‐mediated processes is being more recognized as a characteristic of cancer cells, presumably playing a role in the malignant development. TDEVs are thought to have a role in the metabolic reprogramming of neighboring cells, including CAFs, MDSCs, T cells, macrophages, and other various cell types such as fibroblasts, brain astrocytes, skeletal muscle cells, HUVECs, MSCs, and adipocytes. EVs, extracellular vesicles; TME, tumor microenvironment; EGFR, epidermal growth factor receptor; KRAS, Kirsten rat sarcoma virus; OXPHOS, oxidative phosphorylation; TDEVs, tumor‐derived EVs; CAFs, cancer‐associated fibroblasts; MDSCs, myeloid‐derived suppressor cells; HUVECs, human umbilical vein endothelial cells; MSCs, mesenchymal stem cells

Text mining of the figure suggests these Homo sapiens genes: MSC, KRAS, EGFR, PFKP, HK2, G6PD, ALDOA, TKT, TALDO1, ADA
